6-deoxo-28-norteasterone + 2 reduced [NADPH--hemoprotein reductase] + 2 O2 = 28-norteasterone + 2 oxidized [NADPH--hemoprotein reductase] + 3 H2O + 2 H(+)
Rhea reaction RHEA:70111

Left side:
- 6-deoxo-28-norteasterone: CHEBI:188985; formula C27H48O3, charge 0; SMILES CC(C)C[C@@H](O)[C@H](O)[C@@H](C)[C@H]1CC[C@H]2[C@@H]3CC[C@H]4C[C@@H](O)CC[C@]4(C)[C@H]3CC[C@]12C
- 2 x reduced [NADPH--hemoprotein reductase]: GENERIC:11964; reactive part FMNH2 (CHEBI:57618)
- 2 x O2 [dioxygen]: CHEBI:15379; formula O2, charge 0; SMILES O=O
Right side:
- 28-norteasterone: CHEBI:188988; formula C27H46O4, charge 0; SMILES CC(C)C[C@@H](O)[C@H](O)[C@@H](C)[C@H]1CC[C@H]2[C@@H]3CC(=O)[C@H]4C[C@@H](O)CC[C@]4(C)[C@H]3CC[C@]12C
- 2 x oxidized [NADPH--hemoprotein reductase]: GENERIC:11965; reactive part FMN (CHEBI:58210)
- 2 x H(+) [hydron]: CHEBI:15378; formula H, charge 1; SMILES [H+]
- 3 x H2O [water]: CHEBI:15377; formula H2O, charge 0; SMILES O
Reaction SMILES (left to right): [H][C@@]12CC[C@]3([H])[C@]([H])(CC[C@@]4(C)[C@@]3([H])CC[C@]4([H])[C@H](C)[C@@H](O)[C@H](O)CC(C)C)[C@@]1(C)CC[C@H](O)C2.CC1=C(C)C=C2C(=C1)NC1=C(NC(=O)NC1=O)N2C[C@H](O)[C@H](O)[C@H](O)COP(=O)([O-])[O-].CC1=C(C)C=C2C(=C1)NC1=C(NC(=O)NC1=O)N2C[C@H](O)[C@H](O)[C@H](O)COP(=O)([O-])[O-].O=O.O=O>>[H][C@@]12CC(=O)[C@@]3([H])C[C@@H](O)CC[C@]3(C)[C@@]1([H])CC[C@@]1(C)[C@@]2([H])CC[C@]1([H])[C@H](C)[C@@H](O)[C@H](O)CC(C)C.CC1=C(C)C=C2C(=C1)/N=C1/C(=O)[N-]C(=O)N=C1N2C[C@H](O)[C@H](O)[C@H](O)COP(=O)([O-])[O-].CC1=C(C)C=C2C(=C1)/N=C1/C(=O)[N-]C(=O)N=C1N2C[C@H](O)[C@H](O)[C@H](O)COP(=O)([O-])[O-].[H]O[H].[H]O[H].[H]O[H].[H+].[H+]
Status: approved, chemically balanced.
Comment: Multi-step reaction: RHEA:70115 and RHEA:70119

Enzymes curated in Swiss-Prot (1 proteins, 1 organisms):
- Arabidopsis thaliana (Mouse-ear cress): CYP85A2, Cytochrome P450 85A2 (Q940V4; physiological direction left-to-right; experimental; PMID:11402205)

Literature: PMID:22170941
